Pathway figure: Signaling pathway involved in the osteogenesis process due to Mg effect
Paper: Bone Regeneration Induced by Patient-Adapted Mg Alloy-Based Scaffolds for Bone Defects: Present and Future Perspectives. Veronica Manescu (Paltanea), et al. Biomimetics (Basel). 2023 Dec;8(8). PMC10742271, F4
Text mining of the figure suggests these Homo sapiens genes: NEB, NFATC1, CTNNB1, CREB1, GLI2, MSC, MAGT1, TRPM7

Caption: Signaling pathway involved in the osteogenesis process due to Mg effect. Regarding the osteogenic-related cells (right part), the Mg2+ ions upregulate the integrin expression and activate the FAK-signaling pathway. The downstream-signaling pathways, including MAPK (p38 and ERK1/2) and P13K/AKT, are activated. Through P13/AKT, the level of GSK3-β phosphorylation is increased, and the Wnt pathway is activated. Mg ions are transported via MagT1, and they promote the ERK1/2-signaling pathway activation and act on TRPM7 with P13/AKT-signaling pathway kinase activity. Intracellular Mg2+ promotes osteogenesis through the CaM/CaMKIV/CREB1-signaling pathway. In the left part of the figure is evidenced the molecular mechanism of Mg, which inhibits the function and differentiation of the osteoclasts. Cytokines such as RANKL and M-CSF promote the main functions of the osteoclasts. Magnesium inhibits the NF-kB-signaling pathway, blocks Ca2+, and suppresses NFATc1 expression. As a final result, inhibiting the osteoclast marker gene expression due to Mg2+ action leads to inhibition of the osteoclastogenesis process. The figure was generated using images assembled from Servier Medical Art, which are licensed under a Creative Commons Attribution 3.0 unported license (https://smart.servier.com, accessed on 25 August 2023)
